EC 3.2.1.1: alpha-amylase (BRENDA) (part 27 of 48)

Source tissue (continued):
- saliva; Homo sapiens, Mus musculus [Wahlefeld 1984, Bank 1991, Ramasubbu 2004, Kato 2001, Hirtz 2005, Fontanini 2007, Lo Piparo 2008, Ragunath 2008, Pelegrini 2008]
- saliva (salivary alpha-amylase is produced locally in the oral cavity by the salivary glands. Salivary alpha-amylase activity shows a sharp rise in the 0.9 year to 1.9 year period, reaching maximum levels by 5-6 years of age. alpha-Amylase is associated with sympathetic/parasympathetic nervous system activation. Association between salivary alpha-amylase levels and social behavior and relationships, health, negative affectivity, cognitive/academic problems, and cardiovascular activity); Homo sapiens [Granger 2007]
- saliva (the enzyme is a major secretory protein component of the saliva); Homo sapiens [Fisher 2006]
- saliva (type IXA); Homo sapiens [Gyemant 2009]
- salivary gland; Sus scrofa, Homo sapiens, Mus musculus, Glyphodes pyloalis [Furuichi 1989, Pierre 1984, Rauscher 1984a, Foo 1984, Schibler 1982, Svensson 1994, Street 1974, Kandra 2005, Yoon 2005, Yezdani 2010, Zhao 2018]
- seed; Triticum aestivum, Sorghum bicolor, Vigna radiata [Zhang 2005, Sai Kumar 2009, Tripathi 2008, Ral 2016]
- seed (aleurone layer, two alpha-amylase families, the type A mRNAs are present in relative large amounts in unstimulated aleurone cells and increase about 20fold after stimulation with giberellic acid, type B mRNA is present at very low levels in unstimulated cells, but increases at least 100fold after cells are exposed to the hormone); Hordeum vulgare [Rogers 1985]
- seed (germinating); Vigna radiata, Glycine max [Tripathi 2007, Kumari 2010]
- seedling; Lepidium sativum [Kato-Noguchi 2010]
- seedling (shoot and cotyledon); Pisum sativum [Beers 1990]
- serum; Homo sapiens [Rauscher 1984a, Wahlefeld 1984, Rauscher 1974, Wahlefeld 1974]
- tergal gland (male, adult); Blattella germanica [Myers 2018]
- tergal gland secretion (BGTG-1 first appears in tergal gland secretion at 2 days postimaginal moult and the amount of protein observed increases through day 5. BGTG-1 may be involved in processing phagostimulatory sugars present in Blattella germanica tergal gland secretion); Blattella germanica [Saltzmann 2006]
- tuber (germinating); Dioscorea dumetorum [Emiola 1980]
- urine; Homo sapiens [Rauscher 1984a, Wahlefeld 1984, Rick 1974, Hobbs 1974, Rauscher 1974, Wahlefeld 1974, Hillmann 1974]
- viscus; Meretrix lusoria [Tsao 2004]
- whole body (whole fly homogenates); Phlebotomus papatasi [Jacobson 2007]

Post-translational modification:
- types of processing of barley rAMY1 produced in yeast: 1. processing of the signal peptide, 2. removal of the C-terminal Arg-Ser, 3. glutathionylation of Cys95, 4. O-glycosylation, 5. additional degradation of the C-terminus; Hordeum vulgare [Sogaard 1993]
- glycoprotein; Moesziomyces antarcticus, Homo sapiens, Bacillus subtilis, Hyphopichia burtonii, Oryza sativa, Vibrio sp. [De Mot 1987, Fisher 2006, Najafi 2005b, Takeuchi 2006, Kitajima 2009, Homaei 2016]
- glycoprotein (N-glycosylation is involved in the folding of Amy1); Saitozyma flava [de Barros 2009]
- glycoprotein (PSA 1 and 2 contains 5.5% carbohydrate); Sus scrofa [Furuichi 1989]
- glycoprotein (acid-stable and acid-unstable alpha-amylase contains 24 mol and 7 mol of mannose, and 4 mol and 1 mol of hexosamine per mol protein, respectively); Aspergillus niger [Takagi 1971]
- glycoprotein (carbohydrate is O-glycosidically linked to the protein, the carbohydrate moiety is confined to the region N-terminal to Asp466 or C-terminal to approximately residue 1200); Alicyclobacillus acidocaldarius [Schwermann 1994]
- glycoprotein (carbohydrate moiety is heterogeneous); Aspergillus oryzae [Takagi 1971]
- glycoprotein (contains 3.4% carbohydrate); Fusidium sp. [Ohno 1992]
- glycoprotein (contains 5% carbohydrate); Thermomyces lanuginosus [Mishra 1996]
- glycoprotein (contains a carbohydrate moiety); Bacillus sp. (in: Bacteria) [Hamilton 1999]
- glycoprotein (determination of carbohydrate content of the enzyme); Vibrio sp. [Najafi 2005a]
- glycoprotein (enzyme form Amyl I contains 10.4% carbohydrate, enzyme form Amyl II contains 6.3% carbohydrate and enzyme form Amyl III 11.3% carbohydrate); Aspergillus awamori [Anindyawati 1998]
- glycoprotein (glycosylation pattern analysis of isozymes, overview); Homo sapiens [Hirtz 2005]
- glycoprotein (highly glycosylated); Saitozyma flava [Wanderley 2004]
- glycoprotein (human salivary alpha-amylase occurs in both glycosylated and non-glycosylated forms); Homo sapiens [Ramasubbu 2004]
- glycoprotein (in saliva, due to posttranslational modifications, a pattern of 5-6 isoenzymes is observed. Band 2 is the primary gene product, band 1 is the glycosylated counterpart with one neutral oligosaccharide present on each molecule, band 3 originates from band 1 by the transialidase-catalyzed incorporation of sialic acid into the biantennary chain, band 4 and 6 originate from band 2 and 4, respectively by deamination, band 5 is the deamination product of amylase with an acidic oligosaccharide); Homo sapiens [Bank 1991]
- glycoprotein (isoenzyme Amy1A has an N-linked carbohydrate chain in the mature protein, isoenzyme Amy3D and chimeric enzyme Amy1A/3D do not contain N-linked carbohydrate chain); Oryza sativa [Terashima 1996b]
- glycoprotein (isoenzymes of family A are glycoproteins, isoenzymes of family B are not. The carbohydrate moiety of family A contains 6 mol of glucosamine, 3 mol of fucose, 2 mol of mannose and 2 mol of galactose per mol of enzyme, no sialic acid detected); Homo sapiens [Keller 1971]
- glycoprotein (pancreatic enzyme contains 1 mol of carbohydrate per mol of enzyme, parotid enzyme of enzyme family A contains 8 mol of carbohydrate per mol of enzyme, parotid enzyme of enzyme family B contains less than 1 mol of carbohydrate per mol of enzyme); Homo sapiens [Stiefel 1973]
- glycoprotein (recombinant chimeric amylase Ba-Gt-amy is glycosylated, it has 6 N- and 6 O-glycosylation sites); Geobacillus thermoleovorans, Bacillus acidicola [Parashar 2017]
- glycoprotein (recombinant enzyme TdAmyA is a glycoprotein with 5.3% w/w content of carbohydrate); Thermomyces dupontii [Wang 2019]
- glycoprotein (salivary alpha-amylase exists glycosylated and non-glycosylated form); Mus musculus [Kato 2001]
- glycoprotein (study of the role of bound carbohydrate on PPA and its isoforms. Deglycosylation by peptide-N-glycosidase F. The nature of the oligosaccharides may be probably Man-Man and Man3GlcNAc. The presence of N-acetyl glucose amine is not determined); Sus scrofa [Gopal 2008]
- glycoprotein (the enzyme sequence contains two putative asparagine-linked N-glycosylation sites (Asn-X-Ser/Thr) at the 218th and 422nd amino acid residue); Aspergillus flavus [Karim 2018]
- glycoprotein (the recombinant AMY1-SBD fusion enzyme is O-glycosylated at aminoacid residues 471-509); Hordeum vulgare [Juge 2006]
- glycoprotein (the recombinant enzyme contains about 2.5% of carbohydrate); Saccharomycopsis fibuligera [Hostinova 2010]
- glycoprotein (treatment with glycosidases leads to loss of 50% activity); Saitozyma flava [Wanderley 2004]
- glycoprotein (types of processing of barley rAMY1 produced in yeast: 1. processing of the signal peptide, 2. removal of the C-terminal Arg-Ser, 3. glutathionylation of Cys95, 4. O-glycosylation, 5. additional degradation of the C-terminus); Hordeum vulgare [Sogaard 1993]
- no modification (carbohydrate not detected); Sus scrofa [Kluh 1979]
- no modification (enzyme is not a high-mannose-type glycoprotein); Pisum sativum [Beers 1990]
- no modification (the enzyme is not a glycoprotein); [Bacillus] caldovelox [Bealin-Kelly 1990]
- no modification (the intracellular enzyme contains no carbohydrate); Oryza sativa [Chiba 1991]
- proteolytic modification (types of processing of barley rAMY1 produced in yeast: 1. processing of the signal peptide, 2. removal of the C-terminal Arg-Ser, 3. glutathionylation of Cys95, 4. O-glycosylation, 5. additional degradation of the C-terminus); Hordeum vulgare [Sogaard 1993]
- side-chain modification (membrane-derived enzyme contains phospholipid, predominantly phosphatidylethanolamine); Bacillus subtilis [Maentsaelae 1979]

Variants:
- activities and half-lives of mutant enzymes compared to wild-type enzyme at different pH values, and molecular docking of maltotriose to wild-type and mutant enzymes, overview; Rhizopus arrhizus [Li 2018]
- an N-terminally truncated form of Geobacillus sp. 4j alpha-amylase (Gs4j-amyA) is fused at its N-terminal end with the signal peptide of outer membrane protein A (OmpA) of Escherichia coli; Geobacillus sp. 4j [Jiang 2015]
- chimeric enzyme engineered from two rice alpha-amylases isoenzymes, Amy1A and Amy3D. Amy1 shows high activity in soluble-starch hydrolysis and low activity in oligosaccharide degradation, while Amy3D shows low activity in soluble-starch hydrolysis and high activity in oligosaccharide degradation. The chimeric enzyme shows high activities in both soluble-starch hydrolysis and oligosaccharide degradation; Oryza sativa [Terashima 1996a]
- construction of a dexadletion mutant AmySDELTAR179-G180 by deleting Arg179 and Gly180 through site-directed mutagenesis. The thermostability of mutant AmySDELTAR179-G180 is enhanced and the half-life at 100°C significantly increased from 24 to 33 min. In addition, AmySDELTAR179-G180 exhibits greatxader acid resistance and lower calcium requirements to maintain alpha-amylase activity compared to the wild-type enzyme AmyS. The sexadcretory capacity of the recombinant strain is evaluated by fed-batch fermentation in a 7.5-litre fermenter in which high alpha-amylase activity is obtained. The highest activity reaches 3300 U/ml with a high productivity of 45.8 U/(ml*h). Structural comparison of the AmyS model with that of the AmySDELTAR179-G180 mutant model shows that the deletion of R179-G180 causes a slight structural rearrangement and a decrease in AmySDELTAR179-G180 calcium requirements; Geobacillus stearothermophilus [Gai 2018]
- construction of a mutant alpha-amylase, containing its signal peptide, which is fused to the starch binding domain, SBD, of the glucoamylase GA-I of Aspergillus niger via a 37 amino acid GA-I linker segment, the activity of the fusion protein is 2fold enhanced with amylose, and with starch at low concentration, not at high concentration, compared to the wild-type enzyme; Hordeum vulgare [Juge 2006]
- construction of a recombinant chimeric alpha-amylase (AmyP-Cr) by a catalytic core of alpha-amylase (AmyP) from a marine metagenomic library and a starch-binding domain (SBDCr) of alpha-amylase from Cryptococcus sp. S-2. The molecular fusion does not alter optimum pH, optimum temperature, hydrolysis products, and an ability of preferential and rapid degradation towards raw rice starch, but catalytic efficiency and thermostability are remarkably improved compared with those of the wild-type AmyP. The chimeric AmyP-Cr achieves the final hydrolysis degree of 61.7% for 10% raw rice starch and 47.3% for 15% raw rice starch after 4 h at 40°C with 1.0 U per mg of raw starch, the catalytic efficiency is 3.6-4.0 times higher than that of wild-type AmyP; uncultured bacterium, Cryptococcus sp. S-2 [Peng 2018]
- construction of the chimeric amylase Ba-Gt-amy having catalytic domain from acidic amylase of Bacillus acidicola and N- and C-terminal additional amino acids from thermophilic alpha-amylase of Geobacillus thermoleovorans; Geobacillus thermoleovorans, Bacillus acidicola [Parashar 2016]
- construction of the chimeric amylase Ba-Gt-amy having catalytic domain from acidic amylase of Bacillus acidicola and N- and C-terminal additional amino acids from thermophilic alpha-amylase of Geobacillus thermoleovorans. Generation of multi-copy integrants that can secrete high levels of heterologous protein using multiple transformation approach followed by post-transformational vector amplification (PTVA). Method evaluation and optimization; Geobacillus thermoleovorans, Bacillus acidicola [Parashar 2017]
- creation of a chimeric enzyme Amy1A/3D, which has 158 amino acid residues of the N-terminus of isoenzyme Amy1A and 252 amino acid residues of the C-terminus of isoenzyme Amy3D; Oryza sativa [Terashima 1996b]
- deletion of C-terminus, does not bind and hydrolyse raw starch; Lactobacillus amylovorus [Rodriguez Sanoja 2000]
- development of genetic lines engineered to overexpress TaAMY3 (A3OE) targeted to the amyloplasts in the endosperm of the grain demonstrate an increase of total alpha-amylase activity in harvested grains from 2 to 2000fold compared to negative segregant controls. Increased activity does not have a significant impact on starch content but leads to an increase of soluble carbohydrate (mainly sucrose and glucose) and trialcylglycerol (TAG) in the endosperm of dry grain, overview; Triticum aestivum [Ral 2016]
- enzyme immobilization, best at 4% alginate as compared to agar agar and other concentrations of alginate, overview; Bacillus sp. MB6 [Paul 2017]
- enzyme silencing, evaluation in pairings of BGTG-1 RNAi or control males with virgin females, overview. Attenuation of BGTG-1 gene and protein expression has no impact on precopulatory behaviours exhibited by paired adult males and females; Blattella germanica [Myers 2018]
- gene for alpha-amylase from Debaryomyces occidentalis was integrated into genom of Saccharomyces cerevisiae; Schwanniomyces occidentalis [Kim 2010]
- hybrid Bacillus amyloliquefaciens X Bacillus licheniformis alpha-amylase, expression in Escherichia coli and Bacillus subtilis. The letters A and L in the hybrid names stand for the Bacillus amyloliquefaciens and the Bacillus licheniformis portion, respectively, and the numbers for the amino acid residues at the cross-over sites of the hybrid enzymes: Al76, Al108, AL112, AL142, AL147, AL149, AL151, LAL19-153, AL163, AL174; Bacillus licheniformis, Bacillus amyloliquefaciens [Conrad 1995]
- immobilization of the alpha-amylase from Laceyella sacchari TSI-2 via entrapment, ionic binding and surface adsorption using 6 different matrices (Agar Agar, hydroxyapatite, Seralite SRA and SRC, silica + glutaraldehyde, and DEAE cellulose + glutaraldehyde), method evaluation, overview. The DEAE anion exchange cellulose with glutaraldehyde crosslinking method appears most effective for the immobilization with high operational stability. While the temperature optima and thermal stability of the immobilized alpha-amylase shift from 60°C to 70°C with increased half-life, the pH optimum remains unaltered while pH stability is shifted from pH 6.0 to pH 7.0. The stability of the immobilized enzyme improves in solvents. The enzyme catalysis in surfactants enhances, while the Km and Vmax are reduced after immobilization. Role of aliphatic amines, esters and alkenes in immobilization, structure analysis. Starch hydrolysis efficiency of the immobilized enzyme is 15.55%; Laceyella sacchari [Shukla 2016]
- immobilization of the enzyme on Celite by an adsoption method with a yield of 87.6% adsorbed enzyme, evaluation of enzyme parameters, which shows improved operational stability, storage stability, and thermal stability, overview; Penicillium griseofulvum [Ertan 2006]
- improvement of the thermal stability of alpha-amylase by combinatorial coevolving-site saturation mutagenesis (CCSM), in which the functionally correlated variation sites of proteins are chosen as the hotspot sites to construct focused mutant libraries. Method leads to identification of beneficial mutation sites, and enhances the thermal stability of wild-type alpha-amylase Amy7C by 8°C; Bacillus subtilis [Wang 2012]
- random chemical mutagenesis by the treatment of cells with sodium azide, alkali-tolerant Microbacterium foliorum strain GA2 is randomly mutated using UV radiation and sodium azide to obtain a mutant with higher cold-active extracellular amylolytic activity, designated as MFSD20, which is selected owing to its higher amylase activity at 20°C. Under optimized conditions, amylase production is achieved best with raw banana peels (5000 units) in solid-state fermentation (SSF); Microbacterium foliorum [Roohi 2018]
- recombinant strain with integration of the alpha-amylase gene from Streptococcus bovis; Streptococcus equinus [Yamada 2009]
- repeated cycles of random mutagenesis of a region comprising residues from the position 34-281, mutant library construction. Mutant TP8H5 shows an altered pH profile as compared to the wild-type. The sequencing of variant TP8H5 indicated 2 amino acid changes, Ile157Ser and Trp193Arg, which are located in the solvent accessible flexible loop region in domain B; Bacillus licheniformis [Priyadharshini 2010b]
- A209V more thermostable than wild type enzyme; Bacillus licheniformis [Shaw 1999]
- A53S (in comparison to the wild type, calcium ion has more effect on the catalytic efficiency, kcat/Km, and half-life (at 60°C) of A53S mutant, although the overall activity (kcat/Km) has not improved, about 80% of activity is maintained in the case of A53S mutant); Priestia megaterium [Ghollasi 2010]
- D197A (no activity); Homo sapiens [Rydberg 2002]
- D197N (no activity); Homo sapiens [Rydberg 2002]
- D231N (the specific activity for the mutant enzyme D233N is decreased by 6.3% compared to the wild type. There are no significant changes in the Km value, thermostability, optimum temperature, and optimum pH); Bacillus amyloliquefaciens [Liu 2010b]
- D233N (the specific activity for the mutant enzyme D233N is decreased by 84.8% compared to the wild type. D233N exhibits 56% increase in Km and 85.1% decrease in kcat, thermostability at 60°C, optimum temperature and optimum pH for D233N ae reduced to about 10°C and 3-4 units, respectively); Bacillus amyloliquefaciens [Liu 2010b]
- D300A (0.0005% of wild-type starch hydrolyzing activity); Homo sapiens [Rydberg 2002]

References:
[De Mot 1987] De Mot, R.; Verachtert, H. Purification and characterization of extracellular alpha-amylase and glucoamylase from the yeast Candida antarctica CBS 6678 (1987), Eur. J. Biochem., 164, 643-654.
[Ohno 1992] Ohno, N.; Ijuin, T.; Song, S.; Uchiyama, S.; Shinoyama, H.; Ando, A.; Fujii, T. Purification and Properties of Amylases Extracellularly Produced by an Imperfect Fungus, Fusidium sp. BX-1 in a Glycerol Medium. (1992), Biosci. Biotechnol. Biochem., 56, 465-471.
[Takagi 1971] Takagi, T.; Toda, H.; Isemura, T. Bacterial and mold amylases (1971), The Enzymes, 3rd Ed. (Boyer, P. D. , ed. ), 5, 235-271.
[Beers 1990] Beers, E.P.; Duke, S.H. Characterization of alpha-amylase from shoots and cotyledons of pea (Pisum sativum L.) seedlings (1990), Plant Physiol., 92, 1154-1163.
[Bealin-Kelly 1990] Bealin-Kelly, F.J.; Kelly, C.T.; Fogarty, W.M. The alpha-amylase of the caldoactive bacterium Bacillus caldovelox (1990), Biochem. Soc. Trans., 18, 310-311.
[Furuichi 1989] Furuichi, Y.; Takahashi, T. Purification and characterization of porcine salivary amylase (1989), Agric. Biol. Chem., 53, 293-294.
[Rogers 1985] Rogers, J.C. Two barley alpha-amylase gene families are regulated differently in aleurone cells (1985), J. Biol. Chem., 260, 3731-3738.
[Pierre 1984] Pierre, K.J.; Tung, K.K. alpha-Amylase. UV-method with maltotetraose (1984), Methods Enzym. Anal. , 3rd Ed. (Bergmeyer, H. U. , ed. ), 4, 146-151.
[Rauscher 1984a] Rauscher, E. alpha-Amylase. UV-method with maltoheptaose (1984), Methods Enzym. Anal. , 3rd Ed. (Bergmeyer, H. U. , ed. ), 4, 152-157.
[Wahlefeld 1984] Wahlefeld, A.W. alpha-Amylase. Determination with coloured insoluble substrates (1984), Methods Enzym. Anal. , 3rd Ed. (Bergmeyer, H. U. , ed. ), 4, 161-167.
[Foo 1984] Foo, Y.; Rosalki, S.B. Isoenzymes of alpha-amylase (1984), Methods Enzym. Anal. , 3rd Ed. (Bergmeyer, H. U. , ed. ), 4, 167-177.
[Schibler 1982] Schibler, U.; Pittet, A.C.; Young, R.A.; Hagenbuechle, O.; Tosi, M.; Gellman, S.; Wellauer, P.K. The mouse alpha-amylase multigene family. Sequence organization of members expressed in the pancreas, salivary gland and liver (1982), J. Mol. Biol., 155, 247-266.
[Emiola 1980] Emiola, L.O. Multiple components of alpha-amylase in germinating tubers of a yam, Dioscorea dumetorum (1980), J. Biochem., 87, 289-295.
[Maentsaelae 1979] Maentsaelae, P.; Zalkin, H. Membrane-bound and soluble extracellular alpha-amylase from Bacillus subtilis (1979), J. Biol. Chem., 254, 8540-8547.
[Kluh 1979] Kluh, I. Hog pancreatic alpha-amylase. Preparation and characterization (1979), Collect. Czech. Chem. Commun., 44, 288-294.
[Svensson 1994] Svensson, B. Protein engineering in the alpha-amylase family: catalytic mechanism, substrate specificity and stability (1994), Plant Mol. Biol., 25, 141-157.
[Rick 1974] Rick, W.; Stegbauer, H.P. alpha-Amylase. Messung der reduzierenden Gruppen (1974), Methods Enzym. Anal. , 3rd Ed. (Bergmeyer, H. U. , ed. ), 1, 919-923.
[Conrad 1995] Conrad, B.; Hoang, V.; Polley, A.; Hofemeister, J. Hybrid Bacillus amyloliquefaciens X Bacillus licheniformis alpha-amylases. Construction, properties and sequence determinants (1995), Eur. J. Biochem., 230, 481-490.
[Schwermann 1994] Schwermann, B.; Pfau, K.; Liliensiek, B.; Schleyer, M.; Fischer, T.; Bakker, E.P. Purification, properties and structural aspects of a thermoacidophilic alpha-amylase from Alicyclobacillus acidocaldarius ATCC 27009. Insight into acidostability of proteins (1994), Eur. J. Biochem., 226, 981-991.
[Stiefel 1973] Stiefel, D.J.; Keller, P.J. Preparation and some properties of human pancreatic amylase including a comparison with human parotid amylase (1973), Biochim. Biophys. Acta, 302, 345-361.
[Keller 1971] Keller, P.J.; Kauffman, D.L.; Allan, B.A.; Williams, B.L. Further studies on the structural differences between the isoenzymes of human parotid alpha-amylase (1971), Biochemistry, 10, 4867-4874.
[Hobbs 1974] Hobbs, J.R.; Aw, S.E. Messung nach elektrophoretischer Trennung (1974), Methods Enzym. Anal. , 3rd Ed. (Bergmeyer, H. U. , ed. ), 1, 943-949.
[Chiba 1991] Chiba, Y.; Nieda, Y.; Nakayima, T.; Ichishima, E. Unique enzymatic properties of alpha-amylase-III from suspension-cultured rice cells (1991), Agric. Biol. Chem., 55, 901-902.
[Hamilton 1999] Hamilton, L.M.; Kelly, C.T.; Fogarty, W.M. Purification and properties of the raw strach-degrading alpha-amylase of Bacillus sp. IMD 434 (1999), Biotechnol. Lett., 21, 111-115.
[Anindyawati 1998] Anindyawati, T.; Melliawati, R.; Ito, K.; Iizuka, M.; Minamiura, N. Three Different Types of ?-Amylases from Aspergillus awamori KT-11: Their Purifications, Properties, and Specificities. (1998), Biosci. Biotechnol. Biochem., 62, 1351-1357.
[Terashima 1996a] Terashima, M.; Kawai, M.; Kumagai, M.H.; Rodriguez, R.L.; Katoh, S. Characteristics of a chimeric enzyme engineered from two rice alpha-amylase isozymes (1996), Appl. Microbiol. Biotechnol., 45, 607-611.
[Bank 1991] Bank, R.A.; Hettema, E.H.; Arwert, F.; Nieuw Amerongen, A.V.; Pronk, J.C. Electrophoretic characterization of posttranslational modifications of human parotid salivary alpha-amylase (1991), Electrophoresis, 12, 74-79.
[Shaw 1999] Shaw, A.; Bott, R.; Day, A.G. Protein engineering of alpha-amylase for low pH performance (1999), Curr. Opin. Biotechnol., 10, 349-352.
[Terashima 1996b] Terashima, M.; Katoh, S. Modification of alpha-amylase functions by protein engineering (1996), Ann. N. Y. Acad. Sci., 799, 65-69.
[Mishra 1996] Mishra, R.S.; Maheshwari, R. Amylases of the thermophilic fungus Thermomyces lanuginosus: their purification, properties, action on starch and response to heat (1996), J. Biosci., 21, 653-672.
[Sogaard 1993] Sogaard, M.; Andersen, J.S.; Roepstorff, R.; Svensson, B. Electrospray mass spectrometry characterization of post-translational modification of barley alpha-amylase 1 produced in yeast (1993), Biotechnology, 11, 1162-1165.
[Rauscher 1974] Rauscher, E. Messung der Abbauprodukte Maltose und Glucose (1974), Methods Enzym. Anal. , 3rd Ed. (Bergmeyer, H. U. , ed. ), 1, 923-927.
[Wahlefeld 1974] Wahlefeld, A.W. Messung mit gefärbten unlösliche Substraten (1974), Methods Enzym. Anal. , 3rd Ed. (Bergmeyer, H. U. , ed. ), 1, 927-931.
[Street 1974] Street, H.V. Messung des Jod-Stärke-Komplexes (1974), Methods Enzym. Anal. , 3rd Ed. (Bergmeyer, H. U. , ed. ), 1, 931-936.
[Hillmann 1974] Hillmann, G. Messung durch Endpunktbestimmung auf Papier (1974), Methods Enzym. Anal. , 3rd Ed. (Bergmeyer, H. U. , ed. ), 1, 936-943.
[Rodriguez Sanoja 2000] Rodriguez Sanoja, R.; Morlon-Guyot, J.; Jore, J.; Pintado, J.; Juge, N.; Guyot, J.P. Comparative characterization of complete and truncated forms of Lactobacillus amylovorus alpha-amylase and role of the C-terminal direct repeats in raw-starch binding (2000), Appl. Environ. Microbiol., 66, 3350-3356.
[Ramasubbu 2004] Ramasubbu, N.; Sundar, K.; Ragunath, C.; Rafi, M.M. Structural studies of a Phe256Trp mutant of human salivary alpha-amylase: implications for the role of a conserved water molecule in enzyme activity (2004), Arch. Biochem. Biophys., 421, 115-124.
[Rydberg 2002] Rydberg, E.H.; Li, C.; Maurus, R.; Overall, C.M.; Brayer, G.D.; Withers, S.G. Mechanistic analyses of catalysis in human pancreatic alpha-amylase: detailed kinetic and structural studies of mutants of three conserved carboxylic acids (2002), Biochemistry, 41, 4492-4502.
[Wanderley 2004] Wanderley, K.J.; Torres, F.A.; Moraes, L.M.; Ulhoa, C.J. Biochemical characterization of alpha-amylase from the yeast Cryptococcus flavus (2004), FEMS Microbiol. Lett., 231, 165-169.
[Kato 2001] Kato, S.; Ishibashi, M.; Tatsuda, D.; Tokunaga, H.; Tokunaga, M. Efficient expression, purification and characterization of mouse salivary alpha-amylase secreted from methylotrophic yeast, Pichia pastoris (2001), Yeast, 18, 643-655.
[Fisher 2006] Fisher, S.Z.; Govindasamy, L.; Tu, C.; Agbandje-McKenna, M.; Silverman, D.N.; Rajaniemi, H.J.; McKenna, R. Structure of human salivary alpha-amylase crystallized in a C-centered monoclinic space group (2006), Acta Crystallogr. Sect. F, 62, 88-93.
[Kandra 2005] Kandra, L.; Zajacz, A.; Remenyik, J.; Gyemant, G. Kinetic investigation of a new inhibitor for human salivary alpha-amylase (2005), Biochem. Biophys. Res. Commun., 334, 824-828.
[Juge 2006] Juge, N.; Nohr, J.; Le Gal-Coeffet, M.F.; Kramhoft, B.; Furniss, C.S.; Planchot, V.; Archer, D.B.; Williamson, G.; Svensson, B. The activity of barley alpha-amylase on starch granules is enhanced by fusion of a starch binding domain from Aspergillus niger glucoamylase (2006), Biochim. Biophys. Acta, 1764, 275-284.
[Najafi 2005a] Najafi, M.F.; Kembhavi, A. One step purification and characterization of an extracellular alpha-amylase from marine Vibrio sp. (2005), Enzyme Microb. Technol., 36, 535-539.
[Yoon 2005] Yoon, S.; Robyt, J.F. Activation and stabilization of 10 starch-degrading enzymes by Triton X-100, polyethylene glycols, and polyvinyl alcohols (2005), Enzyme Microb. Technol., 37, 556-562.
[Tsao 2004] Tsao, C.; Hsu, Y.; Chao, L.; Jiang, S. Purification and characterization of three amylases from viscera of hard clam Meretrix lusoria (2004), Fish. Sci., 70, 174-182.
[Zhang 2005] Zhang, H.; Shen, W.B.; Zhang, W.; Xu, L.L. A rapid response of beta-amylase to nitric oxide but not gibberellin in wheat seeds during the early stage of germination (2005), Planta, 220, 708-716.
[Ertan 2006] Ertan, F.; Yagar, H.; Balkan, B. Some properties of free and immobilized alpha-amylase from Penicillium griseofulvum by solid state fermentation (2006), Prep. Biochem. Biotechnol., 36, 81-91.
[Najafi 2005b] Najafi, M.F.; Deobagkar, D.; Deobagkar, D. Purification and characterization of an extracellular alpha-amylase from Bacillus subtilis AX20 (2005), Protein Expr. Purif., 41, 349-354.
[Hirtz 2005] Hirtz, C.; Chevalier, F.; Centeno, D.; Rofidal, V.; Egea, J.C.; Rossignol, M.; Sommerer, N.; Deville de Periere, D. MS characterization of multiple forms of alpha-amylase in human saliva (2005), Proteomics, 5, 4597-4607.
[Granger 2007] Granger, D.A.; Kivlighan, K.T.; el-Sheikh, M.; Gordis, E.B.; Stroud, L.R. Salivary alpha-amylase in biobehavioral research: recent developments and applications (2007), Ann. N. Y. Acad. Sci., 1098, 122-144.
[Takeuchi 2006] Takeuchi, A.; Shimizu-Ibuka, A.; Nishiyama, Y.; Mura, K.; Okada, S.; Tokue, C.; Arai, S. Purification and characterization of an alpha-amylase of Pichia burtonii isolated from the traditional starter "murcha" in Nepal (2006), Biosci. Biotechnol. Biochem., 70, 3019-3024.
[Jacobson 2007] Jacobson, R.L.; Studentsky, L.; Schlein, Y. Glycolytic and chitinolytic activities of Phlebotomus papatasi (Diptera: Psychodidae) from diverse ecological habitats (2007), Folia Parasitol., 54, 301-309.
[Saltzmann 2006] Saltzmann, K.D.; Saltzmann, K.A.; Neal, J.J.; Scharf, M.E.; Bennett, G.W. Characterization of BGTG-1, a tergal gland-secreted alpha-amylase, from the German cockroach, Blattella germanica (L.) (2006), Insect Mol. Biol., 15, 425-433.
[Fontanini 2007] Fontanini, D.; Capocchi, A.; Muccilli, V.; Saviozzi, F.; Cunsolo, V.; Saletti, R.; Foti, S.; Galleschi, L. Dimeric inhibitors of human salivary alpha-amylase from emmer (Triticum dicoccon Schrank) seeds (2007), J. Agric. Food Chem., 55, 10452-10460.
[Tripathi 2007] Tripathi, P.; Lo Leggio, L.; Mansfeld, J.; Ulbrich-Hofmann, R.; Kayastha, A.M. alpha-Amylase from mung beans (Vigna radiata) - correlation of biochemical properties and tertiary structure by homology modelling (2007), Phytochemistry, 68, 1623-1631.
[Gyemant 2009] Gyemant, G.; Zajacz, A.; Becsi, B.; Ragunath, C.; Ramasubbu, N.; Erdodi, F.; Batta, G.; Kandra, L. Evidence for pentagalloyl glucose binding to human salivary alpha-amylase through aromatic amino acid residues (2009), Biochim. Biophys. Acta, 1794, 291-296.
[Sai Kumar 2009] Sai Kumar, R.S.; Singh, S.A.; Rao, A.G. Conformational stability of alpha-amylase from malted sorghum (Sorghum bicolor): reversible unfolding by denaturants (2009), Biochimie, 91, 548-557.
[Tripathi 2008] Tripathi, P.; Hofmann, H.; Kayastha, A.M.; Ulbrich-Hofmann, R. Conformational stability and integrity of alpha-amylase from mung beans: evidence of kinetic intermediate in GdmCl-induced unfolding (2008), Biophys. Chem., 137, 95-99.
[Gopal 2008] Gopal, B.A.; Singh, S.A.; Muralikrishna, G. Porcine pancreatic alpha amylase and its isoforms--effect of deglycosylation by peptide-N-glycosidase F (2008), Int. J. Biol. Macromol., 43, 100-105.
[Lo Piparo 2008] Lo Piparo, E.; Scheib, H.; Frei, N.; Williamson, G.; Grigorov, M.; Chou, C.J. Flavonoids for controlling starch digestion: structural requirements for inhibiting human alpha-amylase (2008), J. Med. Chem., 51, 3555-3561.
[Ragunath 2008] Ragunath, C.; Manuel, S.G.; Venkataraman, V.; Sait, H.B.; Kasinathan, C.; Ramasubbu, N. Probing the role of aromatic residues at the secondary saccharide-binding sites of human salivary alpha-amylase in substrate hydrolysis and bacterial binding (2008), J. Mol. Biol., 384, 1232-1248.
[Pelegrini 2008] Pelegrini, P.B.; Lay, F.T.; Murad, A.M.; Anderson, M.A.; Franco, O.L. Novel insights on the mechanism of action of alpha-amylase inhibitors from the plant defensin family (2008), Proteins, 73, 719-729.
[Ghollasi 2010] Ghollasi, M.; Khajeh, K.; Naderi-Manesh, H.; Ghasemi, A. Engineering of a Bacillus alpha-amylase with improved thermostability and calcium independency (2010), Appl. Biochem. Biotechnol., 162, 444-459.
[Yezdani 2010] Yezdani, E.; Sendi, J.J.; Zibaee, A.; Ghadamyari, M. Enzymatic properties of alpha-amylase in the midgut and the salivary glands of mulberry moth, Glyphodes pyloalis Walker (Lepidoptera: Pyralidae) (2010), C. R. Biol., 333, 17-22.
[de Barros 2009] de Barros, M.C.; do Nascimento Silva, R.; Ramada, M.H.; Galdino, A.S.; de Moraes, L.M.; Torres, F.A.; Ulhoa, C.J. The influence of N-glycosylation on biochemical properties of Amy1, an alpha-amylase from the yeast Cryptococcus flavus (2009), Carbohydr. Res., 344, 1682-1686.
[Liu 2010b] Liu, Y.; Shen, W.; Shi, G.Y.; Wang, Z.X. Role of the calcium-binding residues Asp231, Asp233, and Asp438 in alpha-amylase of Bacillus amyloliquefaciens as revealed by mutational analysis (2010), Curr. Microbiol., 60, 162-166.
[Kitajima 2009] Kitajima, A.; Asatsuma, S.; Okada, H.; Hamada, Y.; Kaneko, K.; Nanjo, Y.; Kawagoe, Y.; Toyooka, K.; Matsuoka, K.; Takeuchi, M.; Nakano, A.; Mitsui, T. The rice alpha-amylase glycoprotein is targeted from the Golgi apparatus through the secretory pathway to the plastids (2009), Plant Cell, 21, 2844-2858.
[Kim 2010] Kim, J.H.; Kim, H.R.; Lim, M.H.; Ko, H.M.; Chin, J.E.; Lee, H.B.; Kim, I.C.; Bai, S. Construction of a direct starch-fermenting industrial strain of Saccharomyces cerevisiae producing glucoamylase, alpha-amylase and debranching enzyme (2010), Biotechnol. Lett., 32, 713-719.
[Yamada 2009] Yamada, R.; Bito, Y.; Adachi, T.; Tanaka, T.; Ogino, C.; Fukuda, H.; Kondo, A. Efficient production of ethanol from raw starch by a mated diploid Saccharomyces cerevisiae with integrated alpha-amylase and glucoamylase genes (2009), Enzyme Microb. Technol., 44, 344-349.
[Priyadharshini 2010b] Priyadharshini, R.; Manoharan, S.; Hemalatha, D.; Gunasekaran, P. Repeated random mutagenesis of alpha-amylase from Bacillus licheniformis for improved pH performance (2010), J. Microbiol. Biotechnol., 20, 1696-1701.
[Kato-Noguchi 2010] Kato-Noguchi, H.; Macias, F.A.; Molinillo, J.M. Structure-activity relationship of benzoxazinones and related compounds with respect to the growth inhibition and alpha-amylase activity in cress seedlings (2010), J. Plant Physiol., 167, 1221-1225.
[Kumari 2010] Kumari, A.; Singh, V.K.; Fitter, J.; Polen, T.; Kayastha, A.M. Alpha-amylase from germinating soybean (Glycine max) seeds - purification, characterization and sequential similarity of conserved and catalytic amino acid residues (2010), Phytochemistry, 71, 1657-1666.
[Hostinova 2010] Hostinova, E.; Janecek, S.; Gasperik, J. Gene sequence, bioinformatics and enzymatic characterization of alpha-amylase from Saccharomycopsis fibuligera KZ (2010), Protein J., 29, 355-364.
[Wang 2012] Wang, C.; Huang, R.; He, B.; Du, Q. Improving the thermostability of alpha-amylase by combinatorial coevolving-site saturation mutagenesis (2012), BMC Bioinformatics, 13, 263.
[Karim 2018] Karim, K.M.R.; Husaini, A.; Sing, N.N.; Sinang, F.M.; Roslan, H.A.; Hussain, H. Purification of an alpha amylase from Aspergillus flavus NSH9 and molecular characterization of its nucleotide gene sequence (2018), 3 Biotech, 8, 204 .
[Peng 2018] Peng, H.; Li, R.; Li, F.; Zhai, L.; Zhang, X.; Xiao, Y.; Gao, Y. Extensive hydrolysis of raw rice starch by a chimeric alpha-amylase engineered with alpha-amylase (AmyP) and a starch-binding domain from Cryptococcus sp. S-2 (2018), Appl. Microbiol. Biotechnol., 102, 743-750 .
[Li 2018] Li, S.; Yang, Q.; Tang, B.; Chen, A. Improvement of enzymatic properties of Rhizopus oryzae alpha-amylase by site-saturation mutagenesis of histidine 286 (2018), Enzyme Microb. Technol., 117, 96-102 .
[Gai 2018] Gai, Y.; Chen, J.; Zhang, S.; Zhu, B.; Zhang, D. Property improvement of alpha-amylase from Bacillus stearothermophilus by deletion of amino acid residues arginine 179 and glycine 180 (2018), Food Technol. Biotechnol., 56, 58-64 .
[Parashar 2017] Parashar, D.; Satyanarayana, T. Production of chimeric acidic alpha-amylase by the recombinant Pichia pastoris and its applications (2017), Front. Microbiol., 8, 493 .
[Myers 2018] Myers, A.J.; Gondhalekar, A.D.; Fardisi, M.; Pluchar, K.D.; Saltzmann, K.D.; Bennett, G.W.; Scharf, M.E. RNA interference and functional characterization of a tergal gland alpha amylase in the German cockroach, Blattella germanica L. (2018), Insect Mol. Biol., 27, 143-153 .
[Zhao 2018] Zhao, L.; Wang, F.; Lu, Q.; Liu, R.; Tian, J.; Huang, Y. Study on interaction between human salivary alpha-amylase and Sorghum procyanidin tetramer binding characteristics and structural analysis (2018), Int. J. Biol. Macromol., 118, 1136-1141 .
[Wang 2019] Wang, Y.C.; Zhao, N.; Ma, J.W.; Liu, J.; Yan, Q.J.; Jiang, Z.Q. High-level expression of a novel alpha-amylase from Thermomyces dupontii in Pichia pastoris and its application in maltose syrup production (2019), Int. J. Biol. Macromol., 127, 683-692 .
[Homaei 2016] Homaei, A.; Ghanbarzadeh, M.; Monsef, F. Biochemical features and kinetic properties of alpha-amylases from marine organisms (2016), Int. J. Biol. Macromol., 83, 306-314 .
[Shukla 2016] Shukla, R.J.; Singh, S.P. Structural and catalytic properties of immobilized alpha-amylase from Laceyella sacchari TSI-2 (2016), Int. J. Biol. Macromol., 85, 208-216 .
[Roohi 2018] Roohi, A.; Kuddus, M. Strain improvement studies on Microbacterium foliorum GA2 for production of alpha-amylase in solid state fermentation Biochemical characteristics and wash performance analysis at low temperatures (2018), J. Gen. Appl. Microbiol., 63, 347-354 .
[Parashar 2016] Parashar, D.; Satyanarayana, T. A chimeric alpha-amylase engineered from Bacillus acidicola and Geobacillus thermoleovorans with improved thermostability and catalytic efficiency (2016), J. Ind. Microbiol. Biotechnol., 43, 473-484 .
[Ral 2016] Ral, J.P.; Whan, A.; Larroque, O.; Leyne, E.; Pritchard, J.; Dielen, A.S.; Howitt, C.A.; Morell, M.K.; Newberry, M. Engineering high alpha-amylase levels in wheat grain lowers Falling Number but improves baking properties (2016), Plant Biotechnol. J., 14, 364-376 .
[Paul 2017] Paul, J.; Lall, B.; Jadhav, S.; Tiwari, K. Parameters optimization and kinetics study of alpha-amylase enzyme of Bacillus sp. MB6 isolated from vegetable waste (2017), Process Biochem., 52, 123-129 .
[Jiang 2015] Jiang, T.; Cai, M.; Huang, M.; He, H.; Lu, J.; Zhou, X.; Zhang, Y. Characterization of a thermostable raw-starch hydrolyzing alpha-amylase from deep-sea thermophile Geobacillus sp. (2015), Protein Expr. Purif., 114, 15-22 .